Pathway figure: Model that proposes the form in which physical activity activates the nuclear factor erythroid 2-related factor 2 (Nrf2)–Keap1 pathway
Paper: Antioxidant and Adaptative Response Mediated by Nrf2 during Physical Exercise. Nancy Vargas-Mendoza, et al. Antioxidants (Basel). 2019 Jun;8(6):196. PMC6617290, F1
Possible Homo sapiens genes, matched automatically to the figure's text: CUL3, KEAP1, MAF

Caption: Model that proposes the form in which physical activity activates the nuclear factor erythroid 2-related factor 2 (Nrf2)–Keap1 pathway. Under normal conditions, Nfr2 is found bound to Keap1 through the DLG and EGTE motifs in the Neh2 domain of Nrf2 by the ubiquitin ligase complex Cullin (Cul)3-RING-box protein (Rbx)1 (Cul3). This complex ubiquitinizes Nrf2 for its rapid proteosomal degradation. When physical exercise is carried out, it increases oxygen absorption, transport, and consumption in the entire organism (O2 consumption). In this process, the reactive oxygen species (ROS)-producer metabolic pathways are stimulated, increasing oxidative stress (OS). The latter induces oxidation of the cysteine residues present in Keap1, favoring the conformational change of Keap1; consequently, ubiquitination is impeded and Nrf2 dissociates itself from the inhibitor complex. Nrf2 accumulates and translocates into the nucleus, and heterodimerizes with musculoaponeurotic fibrosarcoma proteins MAF proteins, bonding in a specific DNA sequence denoted as the antioxidant response element (ARE), inducing the expression of the antioxidant genes: (a) phase-II antioxidant enzymes; (b) glutathione synthesis; (c) ROS elimination, and d) the synthesis of NADPH, among others. In conjunction with these, an increase in cytoprotector cellular defenses occurs.
